Ortholog: UDP-glucose:(glucosyl)LPS beta-1,3-glucosyltransferase
KEGG ortholog K12983
Symbol: waaV
EC: 2.4.1.-

## Pathways
  Lipopolysaccharide biosynthesis (map00540)

## Functional classification
  KEGG Orthology (KO) > Brite Hierarchies > Protein families: metabolism > Lipopolysaccharide biosynthesis proteins
  Lipopolysaccharide biosynthesis proteins > Core region

## Cross-references
  CAZy: GT2

## References
  Heinrichs DE et al. The assembly system for the outer core portion of R1- and R4-type lipopolysaccharides of Escherichia coli. The R1 core-specific beta-glucosyltransferase provides a novel attachment site for O-polysaccharides. J Biol Chem 273:29497-505 (1998) PMID:9792656
